# benserazide
Type: synthetic organic, approved drug

Targets:
Cystathionine β-synthase [CBS] (inhibitor, inhibition; pIC50 4.5; human; PMID 27521834)
L-Aromatic amino-acid decarboxylase [DDC] (inhibitor, inhibition, selective; human; PMID 22384042)